Curated chemical-gene interactions, Comparative Toxicogenomics Database
Organism: Sus scrofa

Interactions in context:
- the compound promotes the reaction [AGT protein results in increased secretion of Hydrocortisone] (PMID 22100847)

Compound: D-Ala(2),MePhe(4),Met(0)-ol-enkephalin (MeSH D005405)
